# ZNF830
Organism: Homo sapiens

Complexes listed under this subunit:
HT_DM_Cluster122: ACADS, ACADSB, SEPHS1, ZNF830, SEPHS2 [Compleat; PMID 22036573]